Ingenuity pathway analysis (IPA) of PTZ
Antiepileptic Effects of Hua‐Feng‐Dan Against Pentylenetetrazol‐Induced Seizures in Mice. Wen-Ke Li, et al. Biomed Res Int. 2026;2026(NA). PMC13140868, F4

Ingenuity pathway analysis (IPA) of PTZ. Graphic summary of major molecules altered by PTZ versus normal controls. Color in orange indicates upregulation, whereas color in Blue indicates downregulation. The shapes of the nodes imply the major molecules or biological effects

Candidate Homo sapiens genes, from OCR of the figure and alias matching: CD40LG, CD40, CD28, MARK1, RICTOR, MYC, FGF2
Candidate Mus musculus genes, from OCR of the figure and alias matching: Cd40lg, Cd40, Cd28, Mark1, Rictor, Myc, Fgf2
